UDP-alpha-D-glucuronate biosynthesis in Rickettsia felis (strain ATCC VR-1525 / URRWXCal2) (Rickettsia azadi)

Class: Nucleotide-sugar biosynthesis

Sub-pathway: UDP-alpha-D-glucuronate from UDP-alpha-D-glucose
Step 1 of 1: UDP-glucose 6-dehydrogenase, gene udg (RF_1245), UniProt Q4UK39, EC 1.1.1.22
  UDP-alpha-D-glucose + 2 NAD(+) + H2O = UDP-alpha-D-glucuronate + 2 NADH + 3 H(+) [RHEA:23596]
